MNXR165627: 3-oxo-5alpha-steroid 4-dehydrogenase (acceptor)

Reaction: AH2 + a 3-oxo-Delta(4)-steroid = A + a 3-oxo-5alpha-steroid
Not balanced or not checked.
Compounds:
- AH2 (MNXM1105763; chebi:17499), H4*, charge 0, SMILES [H][*]([H])([H])[H]
- a 3-oxo-Delta(4)-steroid (MNXM735199; chebi:47909), C19H27O*, charge 0, SMILES [*]C1CCC2C3CCC4=CC(=O)CCC4(C)C3CCC12C
- A (MNXM35; chebi:13193), H4*, charge 0, SMILES [H][*]([H])([H])[H]
- a 3-oxo-5alpha-steroid (MNXM725950; chebi:13601), C19H29O*, charge 0, SMILES [*]C1CCC2C3CC[C@H]4CC(=O)CCC4(C)C3CCC12C
EC numbers: 1.3.99.5 (3-oxo-5alpha-steroid 4-dehydrogenase (acceptor))

The same reaction in each source database:
- Rhea 13805: a 3-oxo-5alpha-steroid + A = a 3-oxo-Delta(4)-steroid + AH2
